Reaction: 1,2-diacyl-sn-glycerol 3-phosphate (MNXM1107828) + H2O (WATER) = 1,2-Diacyl-sn-glycerol (MNXM738571) + phosphate (MNXM9)
Mass and charge balanced.
Compounds:
- 1,2-diacyl-sn-glycerol 3-phosphate (MNXM1107828; seedM:cpd11422), C5H5O8P*2, charge -2, SMILES [*]C(=O)OCC(COP(=O)([O-])[O-])OC([*])=O
- H2O (WATER; mnx:WATER), H2O, charge 0, SMILES [H]O[H]
- 1,2-Diacyl-sn-glycerol (MNXM738571; seedM:cpd11423), C5H6O5*2, charge 0, SMILES [*]C(=O)OCC(CO)OC([*])=O
- phosphate (MNXM9; chebi:43474), HO4P, charge -2, SMILES [H]OP(=O)([O-])[O-]

The same reaction in each source database:
- ModelSEED: H2O + 1,2-diacyl-sn-glycerol 3-phosphate = Phosphate + 1,2-Diacyl-sn-glycerol

Names: 1,2-diacyl-sn-glycerol 3-phosphate phosphohydrolase; 1,2-Diacyl-sn-glycerol 3-phosphate phosphohydrolase; Phosphatidate phosphatase; R02239; phosphatidic acid phosphatase; phosphatidate phosphatase
EC numbers: 3.1.3.4 (phosphatidate phosphatase); 3.1.3.81 (Transferred entry: 3.6.1.75)
Source identifiers: ModelSEED rxn06138
MetaNetX MNXR147573
